Relations between molecules in a Homo sapiens pathway from INOH.
Pathway Commons derived these pairs by rule from the database's reactions. Any PMIDs belong to those reactions, and may not test the pair. Where INOH names a whole class, such as kinases, every member is listed, tested or not.

(S)-Malic acid is consumed under control of MDH1, MDH2.
Oxaloacetate is consumed under control of MDH1, MDH2 [PMID 9933076, 15565635].
(S)-Malic acid is used to produce Oxaloacetate.
Oxaloacetate is used to produce (S)-Malic acid.
Each of MDH1, MDH2 controls production of (S)-Malic acid; Oxaloacetate [PMID 9933076, 15565635].

Genes (2): MDH1, MDH2
Small molecules (2): (S)-Malic acid; Oxaloacetate

Pathway: NAD+ + (S)-Malic acid = NADH + Oxaloacetic acid ( Citrate cycle )